MNXR120714: reaction in the MetaNetX namespace

Reaction: an aryl-carrier protein (MNXM1089678) + 2 diphosphate (MNXM11) + a 3-hydroxyquinaldyl-D-cysteinyl-glycyl-[non-ribosomal peptide synthase] (MNXM164243) + 2 H(+) (MNXM1) + 2 AMP (MNXM728294) = a non-ribosomal peptide synthase (MNXM163262) + a 3-hydroxyquinaldyl-[aryl-carrier protein] (MNXM164242) + glycine (MNXM29) + 2 ATP (MNXM3) + L-cysteine (MNXM738068)
Mass and charge balanced.
Compounds:
- an aryl-carrier protein (MNXM1089678; metacycM:Aryl-Carrier-Proteins), C14H25N3O8PS*2, charge -1, SMILES [*]N[C@@H](COP(=O)([O-])OCC(C)(C)[C@@H](O)C(=O)NCCC(=O)NCCS)C([*])=O
- diphosphate (MNXM11; chebi:33019), HO7P2, charge -3, SMILES [H]OP(=O)([O-])OP(=O)([O-])[O-]
- a 3-hydroxyquinaldyl-D-cysteinyl-glycyl-[non-ribosomal peptide synthase] (MNXM164243; metacycM:HQA-D-Cys-Gly-NRPS), C29H38N6O12PS2*2, charge -1, SMILES [*]N[C@@H](COP(=O)([O-])OCC(C)(C)[C@@H](O)C(=O)NCCC(=O)NCCSC(=O)CNC(=O)[C@@H](CS)NC(=O)C1=NC2=CC=CC=C2C=C1O)C([*])=O
- H(+) (MNXM1; mnx:PROTON), H, charge 1, SMILES [H+]
- AMP (MNXM728294; chebi:456215), C10H12N5O7P, charge -2, SMILES NC1=NC=NC2=C1N=CN2[C@@H]1O[C@H](COP(=O)([O-])[O-])[C@@H](O)[C@H]1O
- a non-ribosomal peptide synthase (MNXM163262; metacycM:Non-ribosomal-peptide-synthetases), C14H25N3O8PS*2, charge -1, SMILES [*]N[C@@H](COP(=O)([O-])OCC(C)(C)[C@@H](O)C(=O)NCCC(=O)NCCS)C([*])=O
- a 3-hydroxyquinaldyl-[aryl-carrier protein] (MNXM164242; metacycM:3-hydroxyquinaldyl-ACP), C24H30N4O10PS*2, charge -1, SMILES [*]N[C@@H](COP(=O)([O-])OCC(C)(C)[C@@H](O)C(=O)NCCC(=O)NCCSC(=O)C1=NC2=CC=CC=C2C=C1O)C([*])=O
- glycine (MNXM29; chebi:57305), C2H5NO2, charge 0, SMILES [NH3+]CC(=O)[O-]
- ATP (MNXM3; chebi:30616), C10H12N5O13P3, charge -4, SMILES NC1=NC=NC2=C1N=CN2[C@@H]1O[C@H](COP(=O)([O-])OP(=O)([O-])OP(=O)([O-])[O-])[C@@H](O)[C@H]1O
- L-cysteine (MNXM738068; chebi:35235), C3H7NO2S, charge 0, SMILES [NH3+][C@@H](CS)C(=O)[O-]
EC numbers: 6.3.2

The same reaction in each source database:
- MetaCyc RXN-17172: a 3-hydroxyquinaldyl-[aryl-carrier protein] + L-cysteine + glycine + a non-ribosomal peptide synthase + 2 ATP => a 3-hydroxyquinaldyl-D-cysteinyl-glycyl-[non-ribosomal peptide synthase] + an aryl-carrier protein + 2 AMP + 2 diphosphate + 2 H+
